Organism: Mus musculus
Source: CORUM
Purification: anti tag coimmunoprecipitation
Reference: PMID 12140560

Subunits (4):
- Skp1 (S-phase kinase-associated protein 1): S-phase kinase-associated protein 1
- Rbx1 (ring-box 1): E3 ubiquitin-protein ligase RBX1
- Cul1 (cullin 1): Cullin-1
- Fbxo2 (F-box protein 2): F-box only protein 2

Complex: Ubiquitin E3 ligase (Fbxo2, Skp1a, Cul1, Rbx1)
Ubiquitin E3 ligases covalently attach ubiquitin to a lysine residue on a target protein. Polyubiquitination marks proteins for degradation by the proteasome. Results indicate that SCF(Fbx2) ubiquitinates N-glycosylated proteins that are translocated from the ER to the cytosol by the quality control mechanism.
Synonyms: SCF(Fbx2)
Functions: protein ubiquitination; proteasome-mediated ubiquitin-dependent protein catabolic process; ubiquitin-dependent protein catabolic process; endoplasmic reticulum unfolded protein response; cytoplasm
